MNXR121546: carnitine monooxygenase

Reaction: trimethylamine + NAD(P) + succinate semialdehyde + H2O = NAD(P)H + O2 + 4-(trimethylamino)butanoate
Not balanced or not checked.
EC numbers: 1.14.13.239 (carnitine monooxygenase)

The same reaction in each source database:
- MetaCyc RXN-18258: gamma-butyrobetaine + dioxygen + NAD(P)H + H+ => succinate semialdehyde + trimethylamine + NAD(P)+ + H2O
- ModelSEED rxn41998: O2 + H+ + gamma-butyrobetaine + NADH-P-OR-NOP = H2O + 4-Oxobutanoate + (CH3)3N + NAD-P-OR-NOP
